Receptor: Il1r1
Organism: Mus musculus
Protein name: Interleukin-1 receptor type 1

Ligands in cell-cell communication lists:
- Il1a (Interleukin-1 alpha): listed by Baccin 2020, Cain 2020, CellTalkDB, ConnectomeDB2025, Ding 2016, NicheNet v1, OmniPath ligrecextra, Skelly 2018, Yuzwa 2016; inferred from the human pair; stimulation; Interleukin; secreted ligand; curators' verdict: not expressed; PMID 2946959, 7692435, 7775431, 19479203, 9565970, 7964161, 23331499, 8142597, 17507369
- Il1b (Interleukin-1 beta): listed by Baccin 2020, Cain 2020, CellTalkDB, ConnectomeDB2025, Ding 2016, NicheNet v1, OmniPath ligrecextra, Skelly 2018, Yuzwa 2016; stimulation; Interleukin; secreted ligand; curators' verdict: correct; PMID 9820540, 9062193, 17145710, 62193, 7775431, 22426547, 2946959, 7878046, 9625767, 23431173, 23331499, 8142597, 24166242
- Il1f10 (Interleukin-1 family member 10): listed by Baccin 2020, Cain 2020, ConnectomeDB2025, LIANA mouse consensus, NicheNet v1, OmniPath ligrecextra, Skelly 2018, Yuzwa 2016; inferred from the human pair; predicted; Interleukin; secreted ligand; curators' verdict: not expressed; PMID 11278614, 26892022
- Il1rn (Interleukin-1 receptor antagonist protein): listed by Baccin 2020, Cain 2020, CellTalkDB, ConnectomeDB2025, Ding 2016, NicheNet v1, OmniPath ligrecextra, Skelly 2018; inferred from the human pair; inhibition; Interleukin; secreted ligand; curators' verdict: correct; PMID 22425556, 9062194, 11641511, 17145710, 33961781, 2876877, 24332029, 7589429, 8142597, 20959797
- Il33 (Interleukin-33): listed by NicheNet v1; predicted